Automatic matches of the figure's words to Homo sapiens gene names (unchecked): MSTN, FGF2, IGF1, HGF, FST, ACVR2B, IGF1R, AKT1, MAPK14, MAPK8, MAPK1, PDK1, CALM1, PPP3CA, RPTOR, NFATC1, EIF4E, MTOR, MYOG, MYF5, GSK3B, MYOD1, TRIM63, MYF6, CDKN1A, FBXO32

Caption: Muscle hypertrophy and atrophy. Multiple pathways determine muscle size. IGF1 signals fiber growth and increased protein production. MAPKs can elicit muscle myogenic factors in response to stresses. Autocrine factor MSTN limits muscle growth through the SMAD pathway.
Paper: Systems analysis of biological networks in skeletal muscle function. Lucas R. Smith, et al. Wiley Interdiscip Rev Syst Biol Med. ;5(1):55-71. PMC4076960, F8
Pathway figure: Muscle hypertrophy and atrophy
